Reaction: RhebGTP + mTOR_Raptor_PRAS40_FKBP38 <-> FKBP38_RhebGTP + mTOR_Raptor_PRAS40 (SABIO-RK)

Homo sapiens: enzyme, FKBP8 (Q14318), RHEB (Q15382), MTOR (P42345), RPTOR (Q8N122), AKT1S1 (Q96B36), MTOR (P42345), RPTOR (Q8N122), AKT1S1 (Q96B36), FKBP8 (Q14318), RHEB (Q15382). Source: Quantification of the effect of amino acids on an integrated mTOR and insulin signaling pathway (PMID 19756306).
  mTOR_Raptor_PRAS40_FKBP38 + RhebGTP => FKBP38_RhebGTP + mTOR_Raptor_PRAS40